Automatic matches of the figure's words to Homo sapiens gene names (unchecked): EGFR, GRB2, MTOR

Caption: Adapted with permission from [].
Paper: Future of targeted agents in metastatic colorectal cancer. Mauricio Burotto, et al. Colorectal Cancer. 2012 Oct;1(5):10.2217/crc.12.52. PMC3834580, F2
Pathway figure: Future of targeted agents in metastatic colorectal cancer
